Reduced, Swimming performance leads to Decreased, survival
Key event relationship 1642, AOP-Wiki
Upstream event: Reduced, Swimming performance
Downstream event: Decreased, survival

Part of:
- Inhibition of lysyl oxidase leading to enhanced chronic fish toxicity (AOP 242)